Organisms with evidence: not recorded in this copy
Source: MetaCyc
The source copy stores no step order; order and directions below are inferred from shared metabolites.

Steps:
1. acetyl-CoA + 3 malonyl-CoA + 3 H+ + an [acp] domain within a polyketide synthase => orsellinoyl-[pks] + 4 coenzyme A + 3 CO2 + H2O
   enzyme: orsellinate synthase/transferase, gene not recorded
   follows step 4
2. coenzyme A + an octanoyl-[acp] <=> a soluble [acyl-carrier protein] + octanoyl-CoA (EC 2.8.3.-)
   enzyme: octanoyl-ACP:CoA transferase, gene not recorded
3. octanoyl-CoA + 3 malonyl-CoA + an [acp] domain within a polyketide synthase + 3 H+ => 3-heptyl-2,4-dihydroxy-6-methylbenzoyl-[pks] + 4 coenzyme A + 3 CO2 + H2O (EC 2.3.1.-)
   enzyme: 4-O-demethylsphaerophorin synthase, gene not recorded
   follows step 4
4. orsellinoyl-[pks] + 3-heptyl-2,4-dihydroxy-6-methylbenzoyl-[pks] + H2O => 4-O-demethylsphaerophorin + 2 [acp] domain within a polyketide synthase + H+
   enzyme: 4-O-demethylsphaerophorin synthase, gene not recorded
   follows step 1
5. 4-O-demethylsphaerophorin + oxygen + a reduced [NADPH-hemoprotein reductase] => 4-O-demethylgrayanate + an oxidized [NADPH-hemoprotein reductase] + 2 H2O (EC 1.14.19.-)
   enzyme: 4-O-demethylgrayanate synthase, gene not recorded
6. 4-O-demethylgrayanate + S-adenosyl-L-methionine => grayanate + S-adenosyl-L-homocysteine + H+ (EC 2.1.1.-)
   enzyme: grayanate O-methyltranferase, gene not recorded

This is the pathway grayanate biosynthesis

Identifier: PWY-8326
Pathway class: Polyketide Biosynthesis
Expected taxonomic range: Lecanoromycetes
